L-arginine degradation via ADI pathway in Streptococcus pneumoniae (strain JJA)

Class: Amino-acid degradation

Sub-pathway: carbamoyl phosphate from L-arginine
Step 1 of 2: Arginine deiminase, gene arcA (SPJ_2173), UniProt C1CHE6, EC 3.5.3.6
  L-arginine + H2O = L-citrulline + NH4(+) [RHEA:19597]
  Location: Cytoplasm
  Evidence for the pathway: by sequence model
Step 2 of 2: Ornithine carbamoyltransferase, gene arcB (SPJ_2174), UniProt C1CHE7, EC 2.1.3.3
  carbamoyl phosphate + L-ornithine = L-citrulline + phosphate + H(+) [RHEA:19513]
  Location: Cytoplasm
  Function: Reversibly catalyzes the transfer of the carbamoyl group from carbamoyl phosphate (CP) to the N(epsilon) atom of ornithine (ORN) to produce L-citrulline.
  Evidence for the pathway: by sequence model
